iCstr1116FB23 (BioModels MODEL2304270004): Galactose metabolism
Organism: Corynebacterium striatum
5 reactions and 5 genes.

1. Galactokinase, EC 2.7.1.6
   ATP + D-Galactose ⇌ ADP + Alpha-D-Galactose 1-phosphate + H+  (default)
   Genes: I6I73_04640

2. Galactose 1 phosphate uridylyltransferase, EC 2.7.7.10, 2.7.7.64
   Alpha-D-Galactose 1-phosphate + H+ + UTP ⇌ Diphosphate + UDPgalactose  (default)
   Genes: I6I73_12250 or I6I73_04645

3. UDPglucose 4-epimerase, EC 5.1.3.2
   UDPglucose ⇌ UDPgalactose  (default)
   Genes: I6I73_00245

4. UDPglucose--hexose-1-phosphate uridylyltransferase, EC 2.7.7.12
   Alpha-D-Galactose 1-phosphate + UDPglucose ⇌ D-Glucose 1-phosphate + UDPgalactose  (default)
   Genes: I6I73_04645

5. UTP-glucose-1-phosphate uridylyltransferase (irreversible), EC 2.7.7.64, 2.7.7.9
   D-Glucose 1-phosphate + H+ + UTP → Diphosphate + UDPglucose  (default)
   Genes: I6I73_03550